SynGO synapse annotation of Dlg3
GO-CAM causal activity model. Organism: Mus musculus.
Rationale: SAP-102 is the dominant PSD-MAGUK responsible for the synaptic targeting of AMPA receptors during early postnatal development. Previous work showed SAP-102 protein is expressed strongly by postnatal day 10 (P10, robust PSD-95 and PSD-93 expression occurs 3 weeks later, Sans et al., 2000). "SAP-102 is not required for synaptic AMPA or NMDA receptor expression at mature synapses." shRNA knockdown of endogenous SAP-102 in pyramidal neurons had no effect on basal synaptic transmission (Fig. 5C1- 5C3). "SAP-102 shRNA caused an ~50% reduction specifically in AMPA-R-mediated synaptic transmission in immature synapses. (Fig. 8G1-8G3)." Furthermore, shRNA knockdown of PSD-95 did not affect synaptic transmission in immature synapses (Fig. 8F1-8F3) supporting the notion that SAP102 is the dominant PSD-MAGUK at this age. Figure 1. shRNAs Against PSD-95, PSD-93, and SAP-102 Cause Selective Knockdown in COS-7 Cells and Hippocampal Neurons. Figure 9. "Slice Culture Scheme" shows how mature vs immature synaptic transmission was assayed in hippocampal slices.. Experimental description: Electrophysiology in Slice Culture: Standard procedures were used to prepare rat and mouse organotypic slice cultures from animals ranging from P2-9 (Schnell et al., 2002; Stein et al., 2003). All RNAi slice culture experiments (except those described in Figures 8F1-8G3) were carried out in mature slices (see Figure 9). Experiments described in Figures 8F1-8G3 were carried out using immature slices (see Figure 9). All slice cultures were injected near the pyramidal cell layer with shRNA-containing Lentiviral particles... Figure 9. Slice Culture Scheme Mature slices were made by plating the hippocampus of P8 animals, followed by Lentiviral infection 2 days later (P10 arrow), and assaying synaptic transmission starting 5 days after infection (P15 arrow). Immature slices were made by plating the hippocampus of P2 animals (P2 arrow, bottom), infecting 1 day later (P3 arrow), and assaying synaptic transmission starting 5 days after infection (P8 arrow, bottom). Neuronal Culture and Transfection: Dissociated hippocampal neuron cultures were prepared as previously described (Craven et al., 1999). In short, embryonic day 18 (E18) rat pups... Plasmid Constructs:...The following shRNA targeting sequences were used for PSD-95 TCACGATCATCGCTCAGTATA; PSD-93 GACTGCCTAGCCAAGGACTTA (alternative sequence: CTCTATTGTTCGACTGTATAT; both sequences yielded similar results); SAP-102 CCAAGTCCATCGAAGCACTTA. For knockdown of SAP-102 in mouse, the following targeting sequence was used with comparable efficiency (data not shown), with the single nucleotide difference indicated: CCAAGTCCATTGAAGCACTTA. Targeting sequences for PSD-95 and PSD-93 completely overlap in mouse and rat; rat cDNAs of PSD-95,PSD-93, SAP-97, and SAP-102 were inserted into pGWI..

Annotated activities:
1. activity of Dlg3 [RNAi, cell-based assay, confocal microscopy, electrophysiology assay, knockout, patch-clamp recording: PMID 17046693]
   part of: regulation of postsynaptic membrane neurotransmitter receptor levels (occurs in glutamatergic synapse (part of hippocampal formation)) [PMID 17046693]

Gene products: Dlg3